ADAP1: pathway-derived functional interactions
Reactome functional interaction network. Organism: Homo sapiens.

- ADAP1 acts on [activation, same complex, shared input] KIF13B.
- ADAP1 is functionally linked, without direction, to [activation, inhibition] ARF6.